Organism: Homo sapiens
Source: PhosphoSitePlus regulatory sites

Modified sites with a known effect (1):
- T156 phosphorylation: SQITSQVtGQIGWRR | function: activity, induced; molecular association, regulation; intracellular localization | process: endocytosis, induced | protein binding: ATP1A1 (effect not reported) | PMID 11877457; 16498080; 33137362; 34315807

Protein: AP2M1 (adaptor related protein complex 2 subunit mu 1)
Protein type: Adaptor/scaffold; Vesicle
UniProt: Q96CW1
